Glycogen degradation in Shigella boydii serotype 18 (strain CDC 3083-94 / BS512)

Class: Glycan degradation

Member: Glycogen debranching enzyme, gene glgX (SbBS512_E3893), UniProt B2U4G1, EC 3.2.1.196
  Hydrolysis of (1->6)-alpha-D-glucosidic linkages to branches with degrees of polymerization of three or four glucose residues in limit dextrin.
  Evidence for the pathway: by sequence model
